# POC1B
Organism: Homo sapiens
Identifier: Q8TC44
Protein name: POC1 centriolar protein homolog B

Regulation collected from pathway and interaction resources:
1. AR (Androgen receptor) regulates transcription of POC1B [HTRIdb; PMID 20610535]
2. FOXP3 (Forkhead box protein P3) regulates transcription of POC1B [HTRIdb; PMID 20554955]
3. Binding partners, no direction known: NUDC [HINT, IntAct, Lit-BM-17; PMID 33961781, 25036637, 26638075]

Intercellular roles and location: intracellular